EC 1.13.11.34: arachidonate 5-lipoxygenase

Other names: 5Delta-lipoxygenase; 5-lipoxygenase; arachidonic 5-lipoxygenase; arachidonic acid 5-lipoxygenase; C-5-lipoxygenase; Delta(5)-lipoxygenase; leukotriene-A4 synthase; LTA synthase
Class: Oxidoreductases (EC 1.-.-.-) > Acting on single donors with incorporation of molecular oxygen (oxygenases). The oxygen incorporated need not be derived from O2 (EC 1.13.-.-) > With incorporation of two atoms of oxygen (EC 1.13.11.-)
Reaction catalysed:
- (5Z,8Z,11Z,14Z)-eicosatetraenoate + O2 = leukotriene A4 + H2O
Rhea reactions: (5Z,8Z,11Z,14Z)-eicosatetraenoate + O2 = leukotriene A4 + H2O (RHEA:32307)
Cofactors recorded on its proteins: Fe cation (4)
Pathways recorded on its proteins:
- Lipid metabolism; leukotriene A4 biosynthesis (4)

Swiss-Prot proteins (4 in 4 organisms):
- Homo sapiens (Human): ALOX5 (P09917)
- Mesocricetus auratus (Golden hamster): ALOX5 (P51399)
- Mus musculus (Mouse): Alox5 (P48999)
- Rattus norvegicus (Rat): Alox5 (P12527)
